Equation: benzoate + S-adenosyl-L-methionine = methyl benzoate + S-adenosyl-L-homocysteine
Left side:
- benzoate: CHEBI:16150; formula C7H5O2, charge -1; SMILES O=C([O-])c1ccccc1
- S-adenosyl-L-methionine [S-adenosyl-L-methionine zwitterion]: CHEBI:59789; formula C15H23N6O5S, charge 1; SMILES C[S+](CC[C@H]([NH3+])C(=O)[O-])C[C@H]1O[C@@H](n2cnc3c(N)ncnc32)[C@H](O)[C@@H]1O
Right side:
- methyl benzoate: CHEBI:72775; formula C8H8O2, charge 0; SMILES COC(=O)c1ccccc1
- S-adenosyl-L-homocysteine [S-adenosyl-L-homocysteine zwitterion]: CHEBI:57856; formula C14H20N6O5S, charge 0; SMILES Nc1ncnc2c1ncn2[C@@H]1O[C@H](CSCC[C@H]([NH3+])C(=O)[O-])[C@@H](O)[C@H]1O
Reaction SMILES (left to right): O=C([O-])C1=CC=CC=C1.C[S+](CC[C@H]([NH3+])C(=O)[O-])C[C@H]1O[C@@H](N2C=NC3=C2N=CN=C3N)[C@H](O)[C@@H]1O>>COC(=O)C1=CC=CC=C1.NC1=NC=NC2=C1N=CN2[C@@H]1O[C@H](CSCC[C@H]([NH3+])C(=O)[O-])[C@@H](O)[C@H]1O
Status: approved, chemically balanced.

Enzymes curated in Swiss-Prot (7 proteins, 4 organisms):
- Antirrhinum majus (Garden snapdragon): BAMT (Q9FYZ9; physiological direction left-to-right; experimental; PMID:10852939)
- Arabidopsis thaliana (Mouse-ear cress): BSMT1 (Q6XMI3; experimental; PMID:14617060)
- Petunia hybrida (Petunia): BSMT3 (A4ZDG8; physiological direction left-to-right; by similarity); BSMT2 (Q84UB4; physiological direction left-to-right; experimental; PMID:14630969); BSMT1 (Q84UB5; physiological direction left-to-right; experimental; PMID:14630969)
- Zea mays (Maize): AAMT3 (D9J100; experimental; PMID:20519632); OMT8 (D9J101; experimental; PMID:20519632)

Literature: PMID:10852939

Enzyme classification: EC 2.1.1.273, benzoate O-methyltransferase
Gene Ontology function: GO:0080150 S-adenosyl-L-methionine:benzoic acid carboxyl methyl transferase activity
Cross-references: MetaCyc RXN-6722; KEGG R10447
Rhea entry RHEA:36099.
